MNXR132892: beta-lactamase

Reaction: 3-hydroxybenzoate + 2-(2-Aminothiazol-4-yl)-2-(Z)-methoxyiminoacetylglycine = 3-[2-(2-Aminothiazol-4-yl)-2-(Z)-methoxyiminoacetylglycyl]oxybenzoic acid + H2O
Not balanced or not checked.
Compounds:
- 3-hydroxybenzoate (MNXM1091763; chebi:16193), C7H5O3, charge -1, SMILES O=C([O-])C1=CC=CC(O)=C1
- 2-(2-Aminothiazol-4-yl)-2-(Z)-methoxyiminoacetylglycine (MNXM165653; sabiorkM:18766)
- 3-[2-(2-Aminothiazol-4-yl)-2-(Z)-methoxyiminoacetylglycyl]oxybenzoic acid (MNXM166117; sabiorkM:18780), C15H14N4O6S, charge 0, SMILES CO/N=C(C1=CSC(=N)N1)\C(O)=N\CC(=O)OC1=CC=CC(C(=O)O)=C1
- H2O (WATER; mnx:WATER), H2O, charge 0, SMILES [H]O[H]
EC numbers: 3.5.2.6 (beta-lactamase)

The same reaction in each source database:
- SABIO-RK 6705: H2O + 3-[2-(2-Aminothiazol-4-yl)-2-(Z)-methoxyiminoacetylglycyl]oxybenzoic acid = 3-Hydroxybenzoate + 2-(2-Aminothiazol-4-yl)-2-(Z)-methoxyiminoacetylglycine
